MNXR156174: Epoxide hydrolysis

Reaction: Dihydroxyoctadecadienoate (MNXM1092876) = An epoxide (MNXM1092954) + H2O (WATER)
Not balanced or not checked.
Compounds:
- Dihydroxyoctadecadienoate (MNXM1092876; biggM:dhocdc)
- An epoxide (MNXM1092954; biggM:epox)
- H2O (WATER; mnx:WATER), H2O, charge 0, SMILES [H]O[H]

The same reaction in each source database:
- BiGG EPH (Epoxide hydrolysis): Dihydroxyoctadecadienoate = H2O H2O + An epoxide
